Pathway figure: Tissue force programs cell fate and tumor aggression
Paper: Tissue force programs cell fate and tumor aggression. Jason J. Northey, et al. Cancer Discov. ;7(11):1224-1237. PMC5679454, Figure 4
Text mining of the figure suggests these Homo sapiens genes: CDH1, HIF1A, SCRIB, RHO

Caption: This illustration summarizes some of the mechanisms by which a stiff ECM or augmented cellular tension may alter tumor cell fate. A stiffened matrix strengthens cell-ECM interactions in tumor cells and prompts the disruption of E-cadherin mediated cell-cell junctions, thereby freeing β-catenin to relocate to the nucleus (β). Similarly, mechanical stress may cause the mislocalization of cell polarity proteins. Breast cancer cells cultured on a stiff matrix exhibit SCRIB mislocalization, leading to nuclear translocation of the Hippo signaling pathway transcriptional coactivator TAZ, to induce stem-like programming of tumor cells. Integrin receptor clustering and adhesion plaque formation through the recruitment of Vinculin, Talin, and other focal adhesion components is another consequence of tumor cell interaction with a stiff matrix. Focal adhesion maturation may then stimulate Rho/ROCK mediated actomyosin contractility and intracellular signaling through FAK, ERK and PI3K to enhance cell growth and survival. Integrin clustering may be further modified by a bulky glycocalyx, which creates a membrane kinetic trap for integrin complex assembly. Mechanical stress on tumor cells also activates the cellular production and secretion of WNTs, which may drive stem-like phenotypes in tumor cells through β-catenin activity. Moreover, the mechanical action of integrin adhesion and cell-generated tension releases latent-TGFβ from the ECM, allowing it to potentially stimulate tumor cell Epithelial-to-mesenchymal transition (EMT), invasion and metastasis. High cell tension might also alter the activity of the transcription factor, HIF-1α, in addition to YAP/TAZ and β-catenin, to promote gene expression patterns associated with an EMT and the acquisition of stem-like properties.
